Candidate Homo sapiens genes, from OCR of the figure and alias matching: ROCK2, GC, BTK, STAT3, JAK1, JAK2, SYK, IL21R, CSF1, CSF1R
Candidate Mus musculus genes, from OCR of the figure and alias matching: Rock2, Gc, Btk, Stat3, Jak1, Jak2, Syk, Il21r, Csf1, Csf1r, Fcr

Caption: Chronic GVHD (cGVHD) pathogenesis and treatment. Phase I: Inflammation. Pretransplantation conditioning and acute GVHD (aGVHD) cause thymus injury. Phase II: T and B cell dysfunction. The resulting thymic dysfunction impairs donor regulatory T cell (Treg) generation and the negative selection of autoreactive donor T cell clones that escape into the periphery. Balanced Treg/T effector cell reconstitution can be restored by low-dose IL-2 treatment. Donor T follicular helper (Tfh) cells expand in secondary lymphoid organs and promote germinal center (GC) reactions and survival, expansion, and differentiation of donor B cells into antihost-immunoglobulin-producing plasma cells via IL-21 secretion. T follicular regulatory (Tfr) cells suppress Tfh cell:B cell interactions and antibody production. The Rho-associated coiled-coil kinase 2 (ROCK2) inhibitor, KD025, blocks Th17 differentiation and GC reactions by inhibiting Tfh cell generation. Donor B cells receive activating signals via multiple pathways during cGVHD. B cell receptor signaling activates the tyrosine kinase Syk, inhibited by fostamatinib and Entospletinib, and Bruton tyrosine kinase (BTK), inhibited by ibrutinib. IL-21 receptor (IL-21R) signals via the Jak1/2-STAT3 pathway and can be targeted by Jak1/2 inhibitor ruxolitinib or KD025. B cell-activating factor (BAFF) provides crucial prosurvival and mitogenic signals that can be blocked by anti-BAFF antibodies (e.g., belimumab). Donor B cell subsets can be depleted by the anti-CD20 antibody rituximab. Differentiated plasma cells secrete affinity-matured, antihost reactive immunoglobulin. Phase III: Fibrosis. Plasma cell-derived immunoglobulin is deposited in host tissues and stimulates donor CSF1-R+ macrophages, putatively via Fc receptor (FcR) ligation, to secrete profibrotic mediators. These include TGF-β that stimulates fibroblast proliferation and extracellular matrix production via the tyrosine-kinase receptor TGF-βR and is inhibitable by nilotinib and imatinib. The Hedgehog pathway inhibitor glasdegib and ROCK2 inhibitor KD025 each can directly ameliorate fibrosis. Abbreviations: Ab, antibody; CSF1, colony-stimulating factor 1; DC, dendritic cell; HSCT, hematopoietic stem cell transplantation; Mφ, macrophage; Th17, type 17 T helper. Figure adapted from images created with BioRender.com.
Paper: Current Concepts and Advances in Graft-Versus-Host Disease Immunology. Geoffrey R. Hill, et al. Annu Rev Immunol. ;39:19-49. PMC8085043, F2
Pathway figure: Current Concepts and Advances in Graft-Versus-Host Disease Immunology
